CDK9 (Homo sapiens): relations recorded in INOH
These relations were computed from reaction records, so a cited paper may support only one of the underlying steps. Where INOH names a whole class, such as kinases, every member is listed, tested or not.

CDK9 changes the state of AKT1 [PMID 13678960, 15996891, 16303314]; AKT2 [PMID 13678960, 15996891, 16303314]; AKT3 [PMID 13678960, 15996891, 16303314].
CDK9 controls phosphorylation of AKT1 [PMID 15996891, 16303314]; AKT2 [PMID 15996891, 16303314]; AKT3 [PMID 15996891, 16303314].